Left side:
- 32-hydroxy-24,25-dihydrolanosterol [lanost-8-ene-3β,30-diol]: CHEBI:87057; formula C30H52O2, charge 0; SMILES CC(C)CCC[C@@H](C)[C@H]1CC[C@@]2(CO)C3=C(CC[C@]12C)[C@@]1(C)CC[C@H](O)C(C)(C)[C@@H]1CC3
- reduced [NADPH--hemoprotein reductase]: GENERIC:11964; reactive part FMNH2 (CHEBI:57618)
- O2 [dioxygen]: CHEBI:15379; formula O2, charge 0; SMILES O=O
Right side:
- 32-oxo-24,25-dihydrolanosterol [3β-hydroxylanost-8-en-32-al]: CHEBI:87060; formula C30H50O2, charge 0; SMILES CC(C)CCC[C@@H](C)[C@H]1CC[C@@]2(C=O)C3=C(CC[C@]12C)[C@@]1(C)CC[C@H](O)C(C)(C)[C@@H]1CC3
- oxidized [NADPH--hemoprotein reductase]: GENERIC:11965; reactive part FMN (CHEBI:58210)
- H(+) [hydron]: CHEBI:15378; formula H, charge 1; SMILES [H+]
- 2 x H2O [water]: CHEBI:15377; formula H2O, charge 0; SMILES O
Reaction SMILES (left to right): [H][C@@]12CCC3=C(CC[C@@]4(C)[C@@]3(CO)CC[C@]4([H])[C@H](C)CCCC(C)C)[C@@]1(C)CC[C@H](O)C2(C)C.CC1=C(C)C=C2C(=C1)NC1=C(NC(=O)NC1=O)N2C[C@H](O)[C@H](O)[C@H](O)COP(=O)([O-])[O-].O=O>>[H][C@@]12CCC3=C(CC[C@@]4(C)[C@@]3(C=O)CC[C@]4([H])[C@H](C)CCCC(C)C)[C@@]1(C)CC[C@H](O)C2(C)C.CC1=C(C)C=C2C(=C1)/N=C1/C(=O)[N-]C(=O)N=C1N2C[C@H](O)[C@H](O)[C@H](O)COP(=O)([O-])[O-].[H]O[H].[H]O[H].[H+]
Status: approved, chemically balanced.

Enzymes curated in Swiss-Prot (8 proteins, 8 organisms):
- Rattus norvegicus (Rat): Cyp51a1, Lanosterol 14-alpha demethylase (Q64654; physiological direction left-to-right; experimental; PMID:3782148)
- Bos taurus (Bovine): CYP51A1, Lanosterol 14-alpha demethylase (Q4PJW3; physiological direction left-to-right; by similarity)
- Danio rerio (Zebrafish) (Brachydanio rerio): cyp51, Lanosterol 14-alpha demethylase (Q1JPY5; physiological direction left-to-right; by similarity)
- Homo sapiens (Human): CYP51A1, Lanosterol 14-alpha demethylase (Q16850; physiological direction left-to-right; by similarity)
- Macaca fascicularis (Crab-eating macaque) (Cynomolgus monkey): CYP51A1, Lanosterol 14-alpha demethylase (Q4R8S6; physiological direction left-to-right; by similarity)
- Mus musculus (Mouse): Cyp51a1, Lanosterol 14-alpha demethylase (Q8K0C4; physiological direction left-to-right; by similarity)
- Pongo abelii (Sumatran orangutan) (Pongo pygmaeus abelii): CYP51A1, Lanosterol 14-alpha demethylase (Q5RE72; physiological direction left-to-right; by similarity)
- Sus scrofa (Pig): CYP51A1, Lanosterol 14-alpha demethylase (O46420; physiological direction left-to-right; by similarity)

Literature: PMID:3782148, PMID:3543000

These participants make up RHEA:75087: 32-hydroxy-24,25-dihydrolanosterol + reduced [NADPH--hemoprotein reductase] + O2 = 32-oxo-24,25-dihydrolanosterol + oxidized [NADPH--hemoprotein reductase] + 2 H2O + H(+)
Cross-references: MetaCyc RXN66-12
Comment: RHEA:75087 part of RHEA:45960
Specific form of: a 14alpha-hydroxymethyl steroid + reduced [NADPH--hemoprotein reductase] + O2 = a 14alpha-formyl steroid + oxidized [NADPH--hemoprotein reductase] + 2 H2O + H(+) (RHEA:68064)
